The NADH salvage synthesis pathway within artificial cells. (a) Diagram of an artificial cell containing a metabolic pathway converting d-ribose to NADH and the further amino acid conversion pathway. (b) Reaction equations in the pathway
Construction of the reduced nicotinamide adenine dinucleotide salvage pathway in artificial cells and its application in amino acid synthesis†. Yiming Liu, et al. Chem Sci. 2025 Jun 6;NA(NA). PMC12168924, F1

Schematic of the NADH salvage synthesis pathway within artificial cells. (a) Diagram of an artificial cell containing a metabolic pathway converting d-ribose to NADH and the further amino acid conversion pathway. (b) Reaction equations in the pathway

Automatic matches of the figure's words to Homo sapiens gene names (unchecked): ATP8A2, WDTC1, NMNAT1, NAMPT, ADH5, ALDH1L1, GLUD1, UGDH, H6PD, CRYL1, AMPH
